Putative methyltransferase NSUN5C (gene NSUN5P2, UniProt Q63ZY6, HMDBP09024, locus 7q11.23); also called NOL1/NOP2/Sun domain family member 5C, Williams-Beuren syndrome chromosomal region 20C protein

Organism: Homo sapiens
EC: 2.1.1.-
General function: Translation, ribosomal structure and biogenesis
Specific function: May have S-adenosyl-L-methionine-dependent methyl- transferase activity (Potential)
Domains: Nol1_Nop2_Fmu (PF01189)

Associated metabolites
S-Adenosylmethionine

References
PMID 14702039, PMID 15489334, PMID 18669648, PMID 19690332, PMID 18691976, PMID 19413330, PMID 17974005, PMID 19007248, PMID 12073013, PMID 11978965